Geranylgeranyl diphosphate biosynthetic process (Mouse)
Organism: Mus musculus
Type: Gene Ontology causal activity model
Gene products: Acat2, Acly, Fdps, Ggps1, Hmgcr, Hmgcs1, Idi1, Mvd, Mvk, Pmvk

Activities in causal order:
1. ATP citrate synthase activity, enabled by Acly [direct assay: PMID 25450640]
   ATP(4-) + citric acid + coenzyme A(4-) => oxaloacetate(2-) + hydrogenphosphate + ADP(3-) + acetyl-CoA(4-)
   occurs in: cytosol [PMID 34491895]
   part of: malonyl-CoA biosynthetic process [PMID 25450640]
   is causally upstream of step 2 (Acat2 acetyl-CoA C-acetyltransferase activity)

2. acetyl-CoA C-acetyltransferase activity, enabled by Acat2 [sequence orthology: PMID 4156910]
   acetyl-CoA(4-) => water + acetoacetyl-CoA(4-) + coenzyme A(4-)
   occurs in: cytosol [PMID 4156910]
   part of: isopentenyl diphosphate biosynthetic process, mevalonate pathway (part of geranylgeranyl diphosphate biosynthetic process (output 2-trans,6-trans,10-trans-geranylgeranyl diphosphate(3-))) [PMID 36378328]
   provides input for step 3 (Hmgcs1 hydroxymethylglutaryl-CoA synthase activity)

3. hydroxymethylglutaryl-CoA synthase activity, enabled by Hmgcs1 [mutant phenotype: PMID 35671633]
   water + acetoacetyl-CoA(4-) + acetyl-CoA(4-) => hydron + (3S)-3-hydroxy-3-methylglutaryl-CoA(5-) + coenzyme A(4-)
   occurs in: cytosol [PMID 37579692]
   part of: isopentenyl diphosphate biosynthetic process, mevalonate pathway (part of geranylgeranyl diphosphate biosynthetic process (output 2-trans,6-trans,10-trans-geranylgeranyl diphosphate(3-))) [PMID 35671633]
   provides input for step 4 (Hmgcr hydroxymethylglutaryl-CoA reductase (NADPH) activity)

4. hydroxymethylglutaryl-CoA reductase (NADPH) activity, enabled by Hmgcr [direct assay, mutant phenotype: PMID 11792727, PMID 12920113]
   hydron + (3S)-3-hydroxy-3-methylglutaryl-CoA(5-) + NADPH(4-) => (R)-mevalonate + coenzyme A(4-) + NADP(3-)
   occurs in: cytoplasmic side of endoplasmic reticulum membrane [PMID 22863805]
   part of: isopentenyl diphosphate biosynthetic process, mevalonate pathway (part of geranylgeranyl diphosphate biosynthetic process (output 2-trans,6-trans,10-trans-geranylgeranyl diphosphate(3-))) [PMID 15845870]
   provides input for step 5 (Mvk mevalonate kinase activity)

5. mevalonate kinase activity, enabled by Mvk [direct assay, mutant phenotype: PMID 11792727, PMID 18008182, PMID 36189795]
   ATP(4-) + (R)-mevalonate => ADP(3-) + (R)-5-phosphonatomevalonate(3-)
   occurs in: cytosol [PMID 36189795]
   part of: isopentenyl diphosphate biosynthetic process, mevalonate pathway (part of geranylgeranyl diphosphate biosynthetic process (output 2-trans,6-trans,10-trans-geranylgeranyl diphosphate(3-))) [PMID 36189795]
   provides input for step 6 (Pmvk phosphomevalonate kinase activity)

6. phosphomevalonate kinase activity, enabled by Pmvk [direct assay: PMID 11792727]
   ATP(4-) + (R)-5-phosphonatomevalonate(3-) => (R)-5-diphosphomevalonic acid + ADP(3-)
   occurs in: cytosol [PMID 11725955]
   part of: isopentenyl diphosphate biosynthetic process, mevalonate pathway (part of geranylgeranyl diphosphate biosynthetic process (output 2-trans,6-trans,10-trans-geranylgeranyl diphosphate(3-))) [PMID 36323841]
   provides input for step 7 (Mvd diphosphomevalonate decarboxylase activity)

7. diphosphomevalonate decarboxylase activity, enabled by Mvd [direct assay: PMID 11792727]
   (R)-5-diphosphomevalonic acid + ATP(4-) => carbon dioxide + isopentenyl diphosphate + hydrogenphosphate + ADP(3-)
   occurs in: cytosol [PMID 12736493]
   part of: isopentenyl diphosphate biosynthetic process, mevalonate pathway (part of geranylgeranyl diphosphate biosynthetic process (output 2-trans,6-trans,10-trans-geranylgeranyl diphosphate(3-))) [PMID 11792727]
   provides input for step 8 (Idi1 isopentenyl-diphosphate delta-isomerase activity)

8. isopentenyl-diphosphate delta-isomerase activity, enabled by Idi1 [direct assay: PMID 3189812]
   isopentenyl diphosphate => prenyl diphosphate
   occurs in: cytosol [PMID 29352187]
   part of: geranylgeranyl diphosphate biosynthetic process (output 2-trans,6-trans,10-trans-geranylgeranyl diphosphate(3-)) [PMID 3189812]
   provides input for step 9 (Fdps dimethylallyltranstransferase activity)

9. dimethylallyltranstransferase activity, enabled by Fdps [direct assay: PMID 23180723, PMID 3189812]
   prenyl diphosphate + isopentenyl diphosphate => geranyl diphosphate + diphosphate(3-)
   occurs in: cytosol [PMID 3189812]
   part of: geranylgeranyl diphosphate biosynthetic process (output 2-trans,6-trans,10-trans-geranylgeranyl diphosphate(3-)) [PMID 23180723, PMID 3189812]
   provides input for step 10 (Fdps (2E,6E)-farnesyl diphosphate synthase activity)

10. (2E,6E)-farnesyl diphosphate synthase activity, enabled by Fdps [direct assay: PMID 23180723, PMID 3189812]
   isopentenyl diphosphate + geranyl diphosphate => diphosphate(3-) + 2-trans,6-trans-farnesyl diphosphate(3-)
   occurs in: cytosol [PMID 3189812]
   part of: geranylgeranyl diphosphate biosynthetic process (output 2-trans,6-trans,10-trans-geranylgeranyl diphosphate(3-)) [PMID 23180723, PMID 3189812]

11. geranylgeranyl diphosphate synthase activity, enabled by Ggps1 [direct assay: PMID 10101267, PMID 10688662]
   2-trans,6-trans-farnesyl diphosphate(3-) => 2-trans,6-trans,10-trans-geranylgeranyl diphosphate(3-) [PMID 10101267]
   occurs in: cytosol [PMID 10101267]
   part of: geranylgeranyl diphosphate biosynthetic process (output 2-trans,6-trans,10-trans-geranylgeranyl diphosphate(3-)) [PMID 10101267]